Reaction class: C5x-C6a:N1y+*-*+O6a:C8y+O5x-C8y+O6a; N1x-N1a:C5x-*:C8y-C8y
KEGG reaction class RC03165 (atom-type changes at the reaction centre, the different atoms and the matched atoms)

[Substrate-product pairs]
- Anthranilate / Cyclopeptine

[Reactions]
- 2 ATP + S-Adenosyl-L-methionine + Anthranilate + L-Phenylalanine <=> Cyclopeptine + 2 AMP + 2 Diphosphate + S-Adenosyl-L-homocysteine (R10495)
